Tsku (MGI:MGI:2443855)
GO-CAM causal activity model. Organism: Mus musculus.

Annotated activities:
- Tsku acts causally upstream of or within ciliary body morphogenesis [mutant phenotype: PMID 21856951]
- Tsku acts causally upstream of or within corpus callosum morphogenesis [mutant phenotype: PMID 21055390]
- Tsku acts causally upstream of or within lateral ventricle development [mutant phenotype: PMID 21055390]
- Tsku acts causally upstream of or within negative regulation of Wnt signaling pathway [direct assay: PMID 21856951]
- Tsku acts causally upstream of or within anterior commissure morphogenesis [mutant phenotype: PMID 21055390]
- Tsku acts causally upstream of or within camera-type eye development [mutant phenotype: PMID 21856951]
- Tsku acts causally upstream of or within regulation of gene expression [mutant phenotype: PMID 21856951]
- Tsku has protein binding; input Fzd4 [physical interaction: PMID 21856951]
Other statements:
- Tsku (located in extracellular region) [direct assay: PMID 21856951]